L-leucine biosynthesis in Acidovorax sp. (strain JS42)

Class: Amino-acid biosynthesis

Sub-pathway: L-leucine from 3-methyl-2-oxobutanoate
Step 1 of 4: 2-isopropylmalate synthase, gene leuA (Ajs_1774), UniProt A1W6T7, EC 2.3.3.13
  3-methyl-2-oxobutanoate + acetyl-CoA + H2O = (2S)-2-isopropylmalate + CoA + H(+) [RHEA:21524]
  Cofactors: Mn(2+)
  Location: Cytoplasm
  Function: Catalyzes the condensation of the acetyl group of acetyl-CoA with 3-methyl-2-oxobutanoate (2-ketoisovalerate) to form 3-carboxy-3-hydroxy-4-methylpentanoate (2-isopropylmalate).
  Evidence for the pathway: by sequence model
Step 2 of 4: 3-isopropylmalate dehydratase large subunit, gene leuC (Ajs_3229), UniProt A1WAS7, EC 4.2.1.33
  (2R,3S)-3-isopropylmalate = (2S)-2-isopropylmalate [RHEA:32287]
  Cofactors: [4Fe-4S] cluster
  Evidence for the pathway: by sequence model
Step 2 of 4: 3-isopropylmalate dehydratase small subunit, gene leuD (Ajs_3232), UniProt A1WAT0, EC 4.2.1.33
  (2R,3S)-3-isopropylmalate = (2S)-2-isopropylmalate [RHEA:32287]
  Function: Catalyzes the isomerization between 2-isopropylmalate and 3-isopropylmalate, via the formation of 2-isopropylmaleate.
  Evidence for the pathway: by sequence model
